Pathway figure: Review: the role of GSDMD in sepsis
Paper: Review: the role of GSDMD in sepsis. Ruifei Shao, et al. Inflamm Res. 2022 Aug 15 ;71(10-11):1191-1202. PMC9376580, F1
Automatic matches of the figure's words to Homo sapiens gene names (unchecked): ADM, YME1L1, IL16, IL18, ATP8A2, NT5C, IRF6, GSDMD

Caption: An overview of the molecular mechanisms of pyroptosis. Pyroptosis is a type of cell death mediated by caspase-specific proteases (caspase-specific proteases). The canonical pathway of pyroptosis mainly depends on caspase-1. PAMPs and DAMPs associated molecular patterns in the cytoplasm can stimulate inflammasome assembly, leading to the processing and activation of caspase-1, which converts pro-IL-1β and pro-IL-18 cleavage to mature form and cleavage of gasdermin D. The non-canonical pathway of pyroptosis mainly depends on caspase-11 (the human homologous caspase-4/5), activation of caspase 11/4/5 does not normally require PRR-mediated inflammasome, caspase-11 can directly recognize LPS in the cytoplasm for oligomerization and activation, disrupt the membrane structure by cleaving and activating GSDMD. GSDMD has two conserved domains: an N-terminal effector domain and a C-terminal inhibitory domain. The N-terminal is the main functional domain and is involved in the occurrence of pyroptosis, while the C-terminal has an auto-inhibitory function. In the resting state, the N-terminal and C-terminal domains are connected by a long loop. When stimulated by an external signal, Caspase-1/4/5/11 activates the cleavage of GSDMD protein, and GSDMD-NT is activated to bind to the cell membrane. The phospholipid protein binds, multimerizes, and forms a hole in the cytoplasmic membrane, which damages the cytoplasmic membrane and induces the occurrence of pyroptosis. At the same time, activated forms of pro-inflammatory cytokines such as IL-1β and IL-18 are released through the hole, leading to a massive inflammatory response
